Kctd10 (MGI:MGI:2141207)
GO-CAM causal activity model. Organism: Mus musculus.

Annotated activities:
- Kctd10 has Notch binding [sequence orthology: PMID 25401743]
- Kctd10 acts causally upstream of or within ubiquitin-dependent protein catabolic process [sequence orthology: PMID 25401743]
- Kctd10 acts causally upstream of or within heart development [mutant phenotype: PMID 25401743]
- Kctd10 acts causally upstream of or within negative regulation of Notch signaling pathway [mutant phenotype: PMID 25401743]
- Kctd10 acts causally upstream of or within angiogenesis [mutant phenotype: PMID 25401743]
- Kctd10 has protein binding; input Tmem17 [physical interaction: PMID 22179047]
- Kctd10 has protein binding; input B9d2 [physical interaction: PMID 22179047]
- Kctd10 has protein binding; input Tctn2 [physical interaction: PMID 22179047]
- Kctd10 has protein binding; input Tctn1 [physical interaction: PMID 22179047]
- Kctd10 has protein binding; input Tmem231 [physical interaction: PMID 22179047]
- Kctd10 has protein binding; input B9d1 [physical interaction: PMID 22179047]
- Kctd10 has protein binding; input Mks1 [physical interaction: PMID 22179047]
- Kctd10 has protein binding; input Ahi1 [physical interaction: PMID 22179047]
- Kctd10 has protein binding; input Cc2d2a [physical interaction: PMID 22179047]
Other statements:
- Kctd10 (part of MKS complex) [direct assay: PMID 22179047]